FSL-1 lipoprotein, synthetic
organism not stated, Comparative Toxicogenomics Database, MeSH C460864

Interactions in context:
- FSL-1 lipoprotein, synthetic binds to and results in increased activity of TLR2 protein (PMID 23266719)
- FSL-1 lipoprotein, synthetic binds to and results in increased activity of TLR6 protein (PMID 23266719)
